MNXR167195: protein S-acyltransferase

Reaction: L-cysteinyl-[protein] + hexadecanoyl-CoA = S-hexadecanoyl-L-cysteinyl-[protein] + CoA
Not balanced or not checked.
Compounds:
- L-cysteinyl-[protein] (MNXM1089926; rheaG:10131)
- hexadecanoyl-CoA (MNXM1106160; chebi:57379), C37H62N7O17P3S, charge -4, SMILES CCCCCCCCCCCCCCCC(=O)SCCNC(=O)CCNC(=O)[C@H](O)C(C)(C)COP(=O)([O-])OP(=O)([O-])OC[C@H]1O[C@@H](N2C=NC3=C2N=CN=C3N)[C@H](O)[C@@H]1OP(=O)([O-])[O-]
- S-hexadecanoyl-L-cysteinyl-[protein] (MNXM1090232; rheaG:11032)
- CoA (MNXM727276; chebi:57287), C21H32N7O16P3S, charge -4, SMILES CC(C)(COP(=O)([O-])OP(=O)([O-])OC[C@H]1O[C@@H](N2C=NC3=C2N=CN=C3N)[C@H](O)[C@@H]1OP(=O)([O-])[O-])[C@@H](O)C(=O)NCCC(=O)NCCS
EC numbers: 2.3.1.225 (protein S-acyltransferase)

The same reaction in each source database:
- Rhea 36683: L-cysteinyl-[protein] + hexadecanoyl-CoA = S-hexadecanoyl-L-cysteinyl-[protein] + CoA
